L-arginine degradation I (arginase pathway)

Source: MetaCyc pathway diagram

Processes:
1. H2O + arg <=> urea + L-ornithine
   catalysed by: arginase 2 (needs or is activated by Mn2+ [mitochondrial matrix]) (inhibited by leu [mitochondrial matrix], pro [mitochondrial matrix], L-norvaline [mitochondrial matrix], ile [mitochondrial matrix], L-citrulline [mitochondrial matrix], borate [mitochondrial matrix], val [mitochondrial matrix]); arginase; ArcA (needs or is activated by Mn2+, arg) (inhibited by L-ornithine, putrescine, agmatine); ARG1; arginase 1 (needs or is activated by Mn2+, L-ornithine) (inhibited by D-octopine, L-arginino-succinate, lys, L-canavanine, L-homoarginine); RocF (needs or is activated by Mn2+) (inhibited by L-ornithine)
2. 2-oxoglutarate + L-ornithine <=> L-glutamate-5-semialdehyde + glu
   catalysed by: ornithine δ-transaminase (inhibited by val); ornithine δ-aminotransferase (needs or is activated by PLP) (inhibited by val); ornithine aminotransferase; ornithine-δ-aminotransferase [mitochondrion]; AruC (inhibited by putrescine, cadaverine, N2-acetyl-L-Lysine, L-2,4-diaminobutanoate, N-acetyl-L-ornithine); RocD; ornithine δ-aminotransferase
3. L-glutamate-5-semialdehyde + NAD+ + H2O => glu + NADH + 2 H+
   catalysed by: 1-pyrroline-5-carboxylate dehydrogenase [mitochondrion]; RocA; Δ1-pyrroline-5-carboxylate dehydrogenase, mitochondrial (inhibited by 4-aminobutanoate [mitochondrial matrix], glu [mitochondrial matrix], 3-hydroxybenzaldehyde [mitochondrial matrix], tris [mitochondrial matrix], NADH [mitochondrial matrix], iodoacetamide [mitochondrial matrix], 4-hydroxybenzaldehyde [mitochondrial matrix]); Put2 [mitochondrial matrix]; 1-pyrroline-5-carboxylate dehydrogenase (inhibited by sodium chloride); PutA

Identifier: ARGASEDEG-PWY
